Receptor: Hcrtr2
Organism: Rattus norvegicus
Protein name: Orexin receptor type 2

Ligands in cell-cell communication lists:
- Hcrt (Hypocretin neuropeptide precursor): listed by ConnectomeDB2025; PMID 12208495, 12702704, 18599270, 9491897